Glutamyl-tRNA(Gln) amidotransferase subunit A, mitochondrial (gene QRSL1, UniProt Q9H0R6, HMDBP10657, locus 6q21); also called Glutaminyl-tRNA synthase-like protein 1, Glu-AdT subunit A

Organism: Homo sapiens
Type: enzyme
EC: 3.5.1.2
General function: Involved in carbon-nitrogen ligase activity, with glutamine as amido-N-donor
Specific function: Allows the formation of correctly charged Gln-tRNA(Gln) through the transamidation of misacylated Glu-tRNA(Gln) in the mitochondria. The reaction takes place in the presence of glutamine and ATP through an activated gamma-phospho-Glu-tRNA(Gln).
Domains: Amidase (PF01425)

Reactions:
Adenosine triphosphate + L-glutamyl-tRNA(Gln) + Glutamine = ADP+Phosphate + L-glutaminyl-tRNA(Gln) + Glutamic acid (experimental data)

Associated metabolites:
L-Glutamine; Adenosine triphosphate; ADP; Phosphate; L-Glutamic acid

Gene Ontology:
Biological process: mitochondrial translation; glutaminyl-tRNAGln biosynthesis via transamidation
Cellular component: glutamyl-tRNA(Gln) amidotransferase complex; mitochondrion
Function: ligase activity, forming carbon-nitrogen bonds; carbon-nitrogen ligase activity, with glutamine as amido-n-donor; catalytic activity; ligase activity
Molecular function: glutaminyl-tRNA synthase (glutamine-hydrolyzing) activity; ATP binding
Process: metabolic process; biosynthetic process; translation; cellular macromolecule biosynthetic process; macromolecule biosynthetic process

References:
PMID 14574404, PMID 14702039, PMID 15489334, PMID 11230166